Curated chemical-gene interactions, Comparative Toxicogenomics Database
Organism: Gallus gallus

Interactions in context:
- the compound binds to and results in increased activity of AR protein (PMID 33049310)
- the compound binds to and results in increased activity of ESR1 protein (PMID 33049310)

Compound: Testosterone Propionate (MeSH D043343)
